Asparagine synthetase 3 (Asparagine synthetase [glutamine-hydrolyzing] 3, ASN3, UniProt Q9LFU1)

Organism: Arabidopsis thaliana
EC: 6.3.5.4

Function
Essential for nitrogen assimilation, distribution and remobilization within the plant via the phloem.

Reactions catalysed
L-Aspartic acid + Adenosine triphosphate + L-Glutamine + Water => Adenosine monophosphate + Pyrophosphate + L-Glutamic acid + Hydrogen Ion + L-Asparagine
L-Aspartic acid + Adenosine triphosphate + Ammonium => Hydrogen Ion + Pyrophosphate + Adenosine monophosphate + L-Asparagine